CCDC82 (coiled-coil domain containing 82)
Signalling relations curated in SPIKE. Organism: Homo sapiens.

Upstream: ATR regulates (effect not stated) CCDC82 by phosphorylation. Stokes et al (Comb Lab) [Stokes 2007, PMID 18077418]
Upstream: ATM regulates (effect not stated) CCDC82 by phosphorylation [Matsuoka 2007, PMID 17525332]
Interacts with: VHL (Y2H) [PMID 17145710, 17353931]